Ortholog: spore germination protein BA
KEGG ortholog K06291
Symbol: gerBA

Functional classification:
- KEGG Orthology (KO) > Not Included in Pathway or Brite > Unclassified: signaling and cellular processes > Cell growth

Genes in model organisms:
- Bacillus subtilis subsp. subtilis 168: gerBA

References:
- Atluri S et al. Cooperativity between different nutrient receptors in germination of spores of Bacillus subtilis and reduction of this cooperativity by alterations in the GerB receptor. J Bacteriol 188:28-36 (2006) doi:10.1128/JB.188.1.28-36.2006
